Automatic matches of the figure's words to Homo sapiens gene names (unchecked): SHE, GRB2, RAP1A, KRIT1, SOS1

Caption: Signaling pathways implicating p120-RasGAP. Growth-factor binding to RTKs on the cell surface activates the Ras/MAPK-signaling pathway, which mediates signals to transcription factors in the nucleus. Changes in gene expression lead to cellular responses, such as differentiation and proliferation. p120-RasGAP (RasGAP) downregulates Ras signaling by catalyzing intrinsic GTPase activity of Ras. p120-RasGAP also is implicated in signaling to the cytoskeleton by binding Rap1a and/or p190-RhoGAP (RhoGAP).
Paper: Capillary Malformation–Arteriovenous Malformation, a New Clinical and Genetic Disorder Caused by RASA1 Mutations. Iiro Eerola, et al. Am J Hum Genet. 2003 Dec;73(6):1240-1249. PMC1180390, F5
Pathway figure: Signaling pathways implicating p120-RasGAP
